Methylmercury Compounds
Bos taurus, Comparative Toxicogenomics Database, MeSH D008767

Interactions in context:
- Methylmercury Compounds binds to and results in increased stability of ALB protein modified form (PMID 11770154)

Effects on cell and tissue processes:
- Methylmercury Compounds results in decreased glutathione biosynthetic process, in Aorta, Endothelial Cells (PMID 27989546)
- Methylmercury Compounds results in decreased glutathione peroxidase activity, in Aorta, Endothelial Cells (PMID 27989546)
- acetovanillone inhibits the reaction [Methylmercury Compounds results in increased reactive oxygen species biosynthetic process], in Aorta, Endothelial Cells (PMID 27989546)
- Methylmercury Compounds results in increased reactive oxygen species biosynthetic process, in Aorta, Endothelial Cells (PMID 27989546)
- acetovanillone inhibits the reaction [Methylmercury Compounds affects regulation of mitochondrial membrane potential], in Aorta, Endothelial Cells (PMID 27989546)
- Methylmercury Compounds affects regulation of mitochondrial membrane potential, in Aorta, Endothelial Cells (PMID 27989546)
- acetovanillone inhibits the reaction [Methylmercury Compounds results in increased superoxide anion generation], in Aorta, Endothelial Cells (PMID 27989546)
- Methylmercury Compounds results in increased superoxide anion generation, in Aorta, Endothelial Cells (PMID 27989546)
